MNXR190837: D-carnitine transport via ABC system (periplasm)

Reaction: (S)-carnitine [side 1] + H(+) [side 1] + ADP [side 1] + phosphate [side 1] = (S)-carnitine [side 2] + ATP [side 1] + H2O [side 1]
Mass and charge balanced. Transport between compartments.

The same reaction in each source database:
- ModelSEED rxn08259 (D-carnitine transport via ABC system (periplasm); CRNDabcpp; D-carnitine transport via ABC system): H2O [inside] + ATP [inside] + D-Carnitine [outside] = ADP [inside] + Phosphate [inside] + H+ [inside] + D-Carnitine [inside]
- VMH CRNabc: Water [cytosol] + ATP [cytosol] + L-Carnitine [extracellular] => h [cytosol] + ADP [cytosol] + hydrogenphosphate [cytosol] + L-Carnitine [cytosol]
- VMH CRNabcpp: Water [cytosol] + ATP [cytosol] + L-Carnitine [periplasm] => h [cytosol] + ADP [cytosol] + hydrogenphosphate [cytosol] + L-Carnitine [cytosol]
